Reaction: S-Adenosyl-L-methionine + Pseudouridine <-> S-Adenosyl-L-homocysteine + N3-Methylpseudouridine (SABIO-RK)

Escherichia coli: 23S rRNA (pseudouridine1915-N3)-methyltransferase (EC 2.1.1.177), rlmH (P0A8I8). Source: Small methyltransferase RlmH assembles a composite active site to methylate a ribosomal pseudouridine (PMID 28428565).
  - S-Adenosyl-L-methionine + Pseudouridine => S-Adenosyl-L-homocysteine + N3-Methylpseudouridine; rate law Michaelis-Menten; recombinant; 25 °C; Km(Pseudouridine) 0 to 3e-07 M, Vmax 1.267e-08 ± 1.833e-09 M s^-1, concentration(S-Adenosyl-L-methionine) 5e-05 M, concentration(Pseudouridine) 3e-07 M, concentration(unknown compound) 0 to 1e-06 M, kcat 0.04167 ± 0.006667 s^-1
  - S-Adenosyl-L-methionine + Pseudouridine => S-Adenosyl-L-homocysteine + N3-Methylpseudouridine
  - S-Adenosyl-L-methionine + Pseudouridine => N3-Methylpseudouridine + S-Adenosyl-L-homocysteine